Isopentenyl diphosphate biosynthesis via DXP pathway in Clostridium botulinum (strain Hall / ATCC 3502 / NCTC 13319 / Type A)

Class: Isoprenoid biosynthesis

Sub-pathway: isopentenyl diphosphate from 1-deoxy-D-xylulose 5-phosphate
Step 1 of 6: 1-deoxy-D-xylulose 5-phosphate reductoisomerase, gene dxr (CBO2426), UniProt A5I4K2, EC 1.1.1.267
  1-deoxy-D-xylulose 5-phosphate + NADPH + H(+) => 2-C-methyl-D-erythritol 4-phosphate + NADP(+) [RHEA:13717]
  Cofactors: Mg(2+), Mn(2+)
  Evidence for the pathway: by sequence model
Step 2 of 6: 2-C-methyl-D-erythritol 4-phosphate cytidylyltransferase, gene ispD (CBO3504), UniProt A5I7N1, EC 2.7.7.60
  2-C-methyl-D-erythritol 4-phosphate + CTP + H(+) = 4-CDP-2-C-methyl-D-erythritol + diphosphate [RHEA:13429]
  Function: Catalyzes the formation of 4-diphosphocytidyl-2-C-methyl-D-erythritol from CTP and 2-C-methyl-D-erythritol 4-phosphate (MEP).
  Evidence for the pathway: by sequence model
Step 3 of 6: 4-diphosphocytidyl-2-C-methyl-D-erythritol kinase, gene ispE (CBO0121), UniProt A5HY17, EC 2.7.1.148
  4-CDP-2-C-methyl-D-erythritol + ATP = 4-CDP-2-C-methyl-D-erythritol 2-phosphate + ADP + H(+) [RHEA:18437]
  Evidence for the pathway: by sequence model
Step 4 of 6: 2-C-methyl-D-erythritol 2,4-cyclodiphosphate synthase, gene ispF (CBO0066), UniProt A5HXW3, EC 4.6.1.12
  4-CDP-2-C-methyl-D-erythritol 2-phosphate = 2-C-methyl-D-erythritol 2,4-cyclic diphosphate + CMP [RHEA:23864]
  Cofactors: a divalent metal cation
  Evidence for the pathway: by sequence model
